Organism: Homo sapiens

Receptors in cell-cell communication lists:
TLR4 (Toll-like receptor 4): listed by CellTalkDB, LIANA consensus, LRdb, OmniPath ligrecextra; PMID 32196115, 17635639, 21220427, 21829704
TLR6 (Toll-like receptor 6): listed by CellTalkDB, LIANA consensus, LRdb, OmniPath ligrecextra; PMID 32196115
TLR7 (Toll-like receptor 7): listed by CellTalkDB, LIANA consensus, LRdb, OmniPath ligrecextra; PMID 32196115

Ligand: IRAK4
Protein name: Interleukin-1 receptor-associated kinase 4